# [LarE]-S-[5-carboxy-1-(5-O-phosphono-beta-D-ribofuranosyl)pyridin-1-ium-3-carbonyl]-L-cysteine pyridin-1-ium-3-carboxylate-5-thiocarboxylate-mononucleotide-lyase (ATP-consuming)
KEGG reaction R12062

Equation
[Protein]-L-cysteine + Pyridinium-3,5-biscarboxylic acid mononucleotide + ATP <=> [Protein]-dehydroalanine + Pyridinium-3-carboxy-5-thiocarboxylic acid mononucleotide + AMP + Diphosphate

Compounds
- ATP (C00002, C10H16N5O13P3)
- Diphosphate (C00013, H4P2O7)
- AMP (C00020, C10H14N5O7P)
- [Protein]-L-cysteine (C02743, C4H6N2O2SR2)
- Pyridinium-3,5-biscarboxylic acid mononucleotide (C21851, C12H15NO11P)
- [Protein]-dehydroalanine (C21861, C4H4N2O2R2)
- Pyridinium-3-carboxy-5-thiocarboxylic acid mononucleotide (C21878, C12H15NO10PS)

Enzymes
- intrinsic cysteine-dependent pyridinium-3,5-bisthiocarboxylic acid mononucleotide synthase (EC 4.4.1.37)

Orthologs
- cysteine-dependent pyridinium-3,5-bisthiocarboxylic acid mononucleotide synthase (larE, K06864)

Comment
- three-step reaction (R12059+R12060+R12061)
